MNXR99450: Fatty acid electroneutral transport

Reaction: hexadecanoate [side 1] + Na(+) [side 1] = hexadecanoate [side 2] + Na(+) [side 2]
Mass and charge balanced. Transport between compartments.

The same reaction in each source database:
- BiGG FATP1t (Fatty acid electroneutral transport): Hexadecanoate (n-C16:0) [extracellular] + Sodium [extracellular] = Hexadecanoate (n-C16:0) [cytosol] + Sodium [cytosol]
- VMH FATP1t: Sodium [cytosol] + Hexadecanoate (n-C16:0) [cytosol] => Sodium [extracellular] + Hexadecanoate (n-C16:0) [extracellular]
